Regulon: PdxW2 regulon
Species: Acinetobacter baumannii AB0057
Database: RegPrecise 3
Biological process: Pyridoxine/pyridoxal homeostasis
Effector: Pyridoxal-5-phosphate
Regulator family: GntR/MocR
Regulator locus tag: AB57_1649
Regulog: PdxW2 - Moraxellaceae
Regulator type: Transcription factor
Size: 2 genes in 1 operons
Method: comparative genomics reconstruction; positions are relative to the first gene's start codon

Regulated operons:
Operon pdxO2-PF00583
  Site: TCTGGTCT-(16)-AGTGGTTC-(8)-AAACCACA at -112 (score 13.3)
  pdxO2 (AB57_1650): Pyridoxamine 5'-phosphate oxidase-related, FMN-binding
  PF00583 (AB57_1651): GCN5-related N-acetyltransferase (GNAT) domain
